Curated chemical-gene interactions, Comparative Toxicogenomics Database
Organism: Macaca fascicularis

Effects on cell and tissue processes:
- [Ketoconazole affects steroid biosynthetic process] which results in increased abundance of the compound, in Blood (PMID 31474739)
- [Metyrapone affects steroid biosynthetic process] which results in increased abundance of the compound, in Blood (PMID 31474739)

Compound: Desoxycorticosterone (MeSH D003900)
